HER2 signaling pathway
Elimination of Osteosarcoma by Necroptosis with Graphene Oxide-Associated Anti-HER2 Antibodies. Hongmei Xiao, et al. Int J Mol Sci. 2019 Sep;20(18):4360. PMC6770144, F1

The HER2 signaling pathway.

Candidate Homo sapiens genes, from OCR of the figure and alias matching: PTEN, MTOR, MDM2, JUN, FOS, MYC, CCND1, CCNE1, CDK6, CDK4, CDK2
